Goffin2010_L_plantarum_Metabolism (BioModels MODEL1011090000): Cell Envelope Biosynthesis
Organism: Lactiplantibacillus plantarum
5 reactions and 5 genes.

- dTTP + D Glucose 1 phosphate + H → dTDPglucose + Diphosphate in the cytosol. glucose 1 phosphate thymidylyltransferase (EC 2.7.7.24), encoded by lp_1186.
- dTDPglucose → dTDP 4 dehydro 6 deoxy D glucose + H2O in the cytosol. dTDPglucose 4 6 dehydratase (EC 4.2.1.46), encoded by lp_1189.
- dTDP 4 dehydro 6 deoxy D glucose ⇌ dTDP 4 dehydro 6 deoxy L mannose in the cytosol. dTDP 4 dehydrorhamnose 3 5 epimerase (EC 5.1.3.13), encoded by lp_1188.
- undecaprenyl teichoic acid with ribitol → teichoic acid containing ribitol P + Undecaprenyl phosphate in the cytosol. teichoic acid peptidoglycan ligase, no gene assigned.
- UDPgalactose → UDP D galacto 1 4 furanose in the cytosol. UDPgalactopyranose mutase (EC 5.4.99.9), encoded by lp_1176 or lp_1219.